Organism: Synechococcus sp. (strain JA-2-3B'a(2-13)) (Cyanobacteria bacterium Yellowstone B-Prime)

Sub-pathway: 5-aminolevulinate from L-glutamyl-tRNA(Glu)
Step 1 of 2: Glutamyl-tRNA reductase, gene hemA (CYB_2258), UniProt Q2JJG8, EC 1.2.1.70
  (S)-4-amino-5-oxopentanoate + tRNA(Glu) + NADP(+) = L-glutamyl-tRNA(Glu) + NADPH + H(+) [RHEA:12344]
  Evidence for the pathway: by sequence model
Step 2 of 2: Glutamate-1-semialdehyde 2,1-aminomutase, gene hemL (CYB_1012), UniProt Q2JMP7, EC 5.4.3.8
  (S)-4-amino-5-oxopentanoate = 5-aminolevulinate [RHEA:14265]
  Cofactors: pyridoxal 5'-phosphate
  Location: Cytoplasm
  Evidence for the pathway: by sequence model

Sub-pathway: coproporphyrinogen-III from 5-aminolevulinate
Step 4 of 4: Uroporphyrinogen decarboxylase, gene hemE (CYB_1861), UniProt Q2JKH3, EC 4.1.1.37
  uroporphyrinogen III + 4 H(+) = coproporphyrinogen III + 4 CO2 [RHEA:19865]
  Location: Cytoplasm
  Function: Catalyzes the decarboxylation of four acetate groups of uroporphyrinogen-III to yield coproporphyrinogen-III.
  Evidence for the pathway: by sequence model

Pathway: protoporphyrin-IX biosynthesis (porphyrin-containing compound metabolism) in Synechococcus sp. (strain JA-2-3B'a(2-13)) (Cyanobacteria bacterium Yellowstone B-Prime).
